Curated chemical-gene interactions, Comparative Toxicogenomics Database
Organism: Homo sapiens

The compound results in increased phosphorylation of protein:
- AKT1, MAPK1, MAPK14, MAPK3 (PMID 15858615)

The compound results in decreased phosphorylation of protein:
- AKT1, STAT3 (PMID 15858615)

The compound results in increased cleavage of protein:
- CASP8, PARP1 (PMID 15858615)

The compound results in decreased expression of protein:
- MCL1 (PMID 15858615)

Compound: CPS 11 (MeSH C494620)
